Net1 (neuroepithelial cell transforming gene 1)
Mus musculus, PhosphoSitePlus regulatory sites

Protein type: GEF; GEF, Rac/Rho; Motility/polarity/chemotaxis; Oncoprotein
UniProt: Q9Z206

Modified sites with a known effect (3):
- S152 phosphorylation: PTPTKRRsSALWSEM | function: activity, inhibited | process: cytoskeletal reorganization | note: inhibits guanine nucleotide exhange activity toward RhoA, inhibits actin stress fiber formation | PMID 15684429
- S153 phosphorylation: TPTKRRSsALWSEML | function: activity, inhibited | process: cytoskeletal reorganization | note: inhibits guanine nucleotide exhange activity toward RhoA, inhibits actin stress fiber formation | PMID 15684429
- Y427 phosphorylation: ERHLYQVyRQPIPVQ | function: intracellular localization | process: cell motility, induced; cytoskeletal reorganization; signaling pathway regulation | note: induces EGF-stimulated RhoA signaling | PMID 37271338
